Type: protein
Organism: Homo sapiens

Targets:
- [this protein] up-regulates AP1M1 by phosphorylation at Thr144. PMID 11877461
- [this protein] up-regulates AP2M1 by phosphorylation at Thr156. PMID 11877461
- [this protein] up-regulates NUMB by phosphorylation at Thr102. PMID 18657069
- [this protein] acts, with unknown effect, on NUMB by phosphorylation at Thr102. PMID 18657069

Regulator: AAK1
Identifier: Q2M2I8
Protein name: AP2-associated protein kinase 1